L-leucine biosynthesis in Bifidobacterium longum (strain NCC 2705)

Class: Amino-acid biosynthesis

Sub-pathway: L-leucine from 3-methyl-2-oxobutanoate
Step 2 of 4: 3-isopropylmalate dehydratase large subunit, gene leuC (BL1262), UniProt Q8G4W2, EC 4.2.1.33
  (2R,3S)-3-isopropylmalate = (2S)-2-isopropylmalate [RHEA:32287]
  Cofactors: [4Fe-4S] cluster
  Evidence for the pathway: by sequence model
Step 2 of 4: 3-isopropylmalate dehydratase small subunit, gene leuD (BL1263), UniProt Q8G4W1, EC 4.2.1.33
  (2R,3S)-3-isopropylmalate = (2S)-2-isopropylmalate [RHEA:32287]
  Function: Catalyzes the isomerization between 2-isopropylmalate and 3-isopropylmalate, via the formation of 2-isopropylmaleate.
  Evidence for the pathway: by sequence model
Step 3 of 4: 3-isopropylmalate dehydrogenase, gene leuB (BL1218), UniProt Q8G500, EC 1.1.1.85
  (2R,3S)-3-isopropylmalate + NAD(+) = 4-methyl-2-oxopentanoate + CO2 + NADH [RHEA:32271]
  Cofactors: Mg(2+), Mn(2+)
  Location: Cytoplasm
  Evidence for the pathway: by sequence model
